beta-Bisabolene (cpd17117) in ModelSEED biochemistry

formula C15H24, charge 0; SMILES C=C(CCC=C(C)C)[C@@H]1CC=C(C)CC1; InChIKey XZRVRYFILCSYSP-OAHLLOKOSA-N

Synonyms: (-)-beta-bisabolene; (1S)-bisabola-4,7(11),10(15)-triene; (4S)-1-methyl-4-(5-methyl-1-methylenehex-4-en-1-yl)cyclohexene; (S)-(-)-6-methyl-2-(4-methyl-3-cyclohexen-1-yl)-1,5-heptadiene; (S)-1-methyl-4-(5-methyl-1-methylene-4-hexenyl)cyclohexene; (S)-beta-Bisabolene; (S)-beta-bisabolene; l-beta-bisabolene

KEGG C16775, C19751; MetaCyc CPD-8246; ChEBI 49263

Formed in:
- Farnesyldiphosphate => PPi + beta-Bisabolene (rxn16465, EC 4.2.3.55)
Consumed in:
- beta-Bisabolene => (S)-beta-Macrocarpene (rxn16467, EC 5.5.1.17)